Endothelial Cells as a Key Cell Type for Innate Immunity: A Focused Review on RIG-I Signaling Pathway
Endothelial Cells as a Key Cell Type for Innate Immunity: A Focused Review on RIG-I Signaling Pathway. Suowen Xu, et al. Front Immunol. 2022;13:951614. PMC9294349, F2

(A) Domain structure of RIG-I like receptor (RLR). (B) Role of RIG-I in anti-viral response and endothelial dysfunction. LPS, lipopolysaccharide; oxLDL, oxidized LDL; TNFα, tumor necrosis factor α; IL-1β, interleukin 1 beta; RIG-I, retinoic acid-inducible gene I; MAVS, mitochondrial antiviral signaling; TBK1, TANK-binding kinase 1; IRF, interferon response factor; ISRE, interferon-sensitive responsive element; NF-κB, nuclear factor kappa B; STAT, signal transducer and activator of transcription; ISG, interferon-stimulated gene; IL-6, interleukin-6; IP-10 (also known as CXCL10), Interferon gamma-induced protein 10; eNOS, endothelial nitric oxide synthase; NO, nitric oxide; 15-dPGJ2, 15-deoxy-delta-12,14-prostaglandin J2; ROS, reactive oxygen species; SASP, senescence-associated secretory phenotype; IFN, interferon; OAS2, 2’-5’-oligoadenylate synthetase 2; MDA5, melanoma differentiation-associated protein 5; LGP2, laboratory of genetics and physiology 2; CARD, caspase activation and recruitment domains; CTD, c-terminal domain. A, acetylation; P, phosphorylation; U, ubiquitination; S, SUMOylation.

Candidate Homo sapiens genes, from OCR of the figure and alias matching: IL13, MAVS, TBK1, IRF3, IRF7, ISG15, OAS2, IL1B, CTD
